SERPINE3 (Homo sapiens): relations recorded in Comparative Toxicogenomics Database

SERPINE3 is affected by aristolochic acid A [PMID 33212167]; cadmium atom [PMID 35301059]; cisplatin [PMID 27392435]; ethylparaben [PMID 37690743]; paracetamol [PMID 26690555]; triclosan [PMID 30510588]; valproic acid [PMID 29154799].